Ortholog: alpha-1-antitrypsin
KEGG ortholog K03984
Symbol: SERPINA1, AAT

[Pathways]
Complement and coagulation cascades (map04610)

[Diseases]
Alpha-1-antitrypsin deficiency (H01103)
Chronic obstructive pulmonary disease (COPD) (H01714)

[Functional classification]
KEGG Orthology (KO) > Brite Hierarchies > Protein families: metabolism > Peptidases and inhibitors
KEGG Orthology (KO) > Brite Hierarchies > Protein families: signaling and cellular processes > Exosome
Peptidases and inhibitors > Peptidase inhibitors > Family I4: serpin family
Exosome > Exosomal proteins > Exosomal proteins of colorectal cancer cells

[Genes in model organisms]
Homo sapiens (human): SERPINA1
Mus musculus (house mouse): Serpina1a, Serpina1b, Serpina1c, Serpina1d, Serpina1e
Rattus norvegicus (rat): Serpina1

[Cross-references]
GO: 0004867

[References]
Shapira MG et al. Regulation of autophagy by alpha1-antitrypsin: "a foe of a foe is a friend". Mol Med 20:417-26 (2014) doi:10.2119/molmed.2014.00054
Ciliberto G et al. Cell-specific expression of a transfected human alpha 1-antitrypsin gene. Cell 41:531-40 (1985) PMID:2985281
